Tetrachlorodibenzodioxin (part 41 of 41)
Mus musculus, Comparative Toxicogenomics Database, MeSH D013749

- actein inhibits the reaction [Tetrachlorodibenzodioxin results in increased negative regulation of collagen biosynthetic process], in Osteoblasts, Cell Line (PMID 28836330)
- Tetrachlorodibenzodioxin results in increased negative regulation of collagen biosynthetic process, in Osteoblasts, Cell Line (PMID 28836330)
- Tetrachlorodibenzodioxin results in increased negative regulation of fat cell differentiation, in Femur, Bone Marrow (PMID 29673856)
- orientin inhibits the reaction [Tetrachlorodibenzodioxin results in increased negative regulation of glucose import], in 3T3-L1 Cells, Adipocytes (PMID 32044341)
- Tetrachlorodibenzodioxin results in increased negative regulation of glucose import, in 3T3-L1 Cells, Adipocytes (PMID 32044341)
- Tetrachlorodibenzodioxin results in increased negative regulation of glycogen metabolic process, in Liver (PMID 27562557)
- Tetrachlorodibenzodioxin results in increased negative regulation of humoral immune response mediated by circulating immunoglobulin, in B-Lymphocytes (PMID 29462421)
- Tetrachlorodibenzodioxin results in increased negative regulation of immunoglobulin production, in B-Lymphocytes (PMID 29462421)
- orientin inhibits the reaction [Tetrachlorodibenzodioxin results in increased negative regulation of insulin receptor signaling pathway], in 3T3-L1 Cells, Adipocytes (PMID 32044341)
- Tetrachlorodibenzodioxin results in increased negative regulation of insulin receptor signaling pathway, in 3T3-L1 Cells, Adipocytes (PMID 32044341)
- Tetrachlorodibenzodioxin results in increased negative regulation of lactation, in Mammary Glands, Animal, Epithelial Cells, Cell Line (PMID 25265996)
- Tetrachlorodibenzodioxin results in increased negative regulation of mesenchymal cell proliferation, in Palate, Mesoderm (PMID 32283119)
- Tetrachlorodibenzodioxin results in increased negative regulation of mesenchymal cell proliferation, in Fetus, Palate, Mesoderm (PMID 33812962)
- AHR protein affects the reaction [Tetrachlorodibenzodioxin results in increased negative regulation of mitotic cell cycle], in Liver, Stem Cells, Cells, Cultured (PMID 24013123)
- [Tetrachlorodibenzodioxin results in decreased phosphorylation of RB1 protein] which results in increased negative regulation of mitotic cell cycle, in Liver, Stem Cells, Cells, Cultured (PMID 24013123)
- Tetrachlorodibenzodioxin results in increased negative regulation of mitotic cell cycle, in Liver, Stem Cells, Cells, Cultured (PMID 24013123)
- Tetrachlorodibenzodioxin results in increased negative regulation of osteoclast development, in Femur, Cancellous Bone (PMID 29673856)
- orientin inhibits the reaction [Tetrachlorodibenzodioxin results in increased negative regulation of sequestering of triglyceride], in 3T3-L1 Cells, Adipocytes (PMID 32044341)
- Tetrachlorodibenzodioxin results in increased negative regulation of sequestering of triglyceride, in 3T3-L1 Cells, Adipocytes (PMID 32044341)
- Tetrachlorodibenzodioxin results in increased negative regulation of type B pancreatic cell development, in Insulin-Secreting Cells (PMID 37115651)
- AHR gene mutant form inhibits the reaction [Tetrachlorodibenzodioxin results in decreased neuron development], in Colon, Nitrergic Neurons, Cells, Cultured (PMID 36782369)
- Tetrachlorodibenzodioxin results in decreased neuron development, in Colon, Nitrergic Neurons (PMID 36782369)
- Tetrachlorodibenzodioxin results in increased neutrophil activation involved in immune response, in Lung (PMID 24194396)
- Tetrachlorodibenzodioxin results in increased nuclear aryl hydrocarbon receptor complex, in Mammary Glands, Animal, Epithelial Cells, Cell Line, Cell Nucleus (PMID 25265996)
- Tetrachlorodibenzodioxin promotes the reaction [[AHR protein inhibits the reaction [AHR gene mutant form results in decreased organ growth]] which results in increased expression of CYP1A1 mRNA], in Ovarian Follicle (PMID 25500125)
- actein inhibits the reaction [Tetrachlorodibenzodioxin results in increased positive regulation of apoptotic process], in Osteoblasts, Cell Line (PMID 28836330)
- Tetrachlorodibenzodioxin results in increased positive regulation of apoptotic process, in Hepatocytes (PMID 28213091)
- Tetrachlorodibenzodioxin results in increased positive regulation of apoptotic process, in Osteoblasts, Cell Line (PMID 28836330)
- Tetrachlorodibenzodioxin results in increased positive regulation of apoptotic process, in Palate, Mesoderm (PMID 32283119)
- actein inhibits the reaction [Tetrachlorodibenzodioxin results in increased positive regulation of autophagy], in Osteoblasts, Cell Line (PMID 28836330)
- Tetrachlorodibenzodioxin results in increased positive regulation of autophagy, in Osteoblasts, Cell Line (PMID 28836330)
- Tetrachlorodibenzodioxin results in increased positive regulation of bone development, in Femur, Cancellous Bone (PMID 29673856)
- Tetrachlorodibenzodioxin results in increased positive regulation of bone mineralization, in Femur, Cancellous Bone (PMID 29673856)
- Tetrachlorodibenzodioxin results in increased positive regulation of CD4-positive, CD25-positive, alpha-beta regulatory T cell differentiation, in CD4-Positive T-Lymphocytes (PMID 24586378)
- Tetrachlorodibenzodioxin affects positive regulation of cell differentiation, in Spleen, Th17 Cells, Cells, Cultured (PMID 23639249)
- Tetrachlorodibenzodioxin results in increased positive regulation of cellular extravasation, in Liver (PMID 27713108)
- Tetrachlorodibenzodioxin results in increased positive regulation of cellular extravasation, in Liver, Leukocytes (PMID 28213091)
- Tetrachlorodibenzodioxin results in increased positive regulation of collagen metabolic process, in Serum (PMID 29673856)
- actein inhibits the reaction [Tetrachlorodibenzodioxin results in increased positive regulation of cytosolic calcium ion concentration], in Osteoblasts, Cell Line (PMID 28836330)
- Tetrachlorodibenzodioxin results in increased positive regulation of cytosolic calcium ion concentration, in Osteoblasts, Cell Line (PMID 28836330)
- orientin inhibits the reaction [Tetrachlorodibenzodioxin inhibits the reaction [[Dexamethasone co-treated with 1-Methyl-3-isobutylxanthine co-treated with INS protein] results in increased positive regulation of fat cell differentiation]], in 3T3-L1 Cells, Fibroblasts (PMID 32044341)
- Tetrachlorodibenzodioxin inhibits the reaction [[Dexamethasone co-treated with 1-Methyl-3-isobutylxanthine co-treated with INS protein] results in increased positive regulation of fat cell differentiation], in 3T3-L1 Cells, Fibroblasts (PMID 32044341)
- [Tetrachlorodibenzodioxin co-treated with 2,4,5,2',4',5'-hexachlorobiphenyl co-treated with Diethylhexyl Phthalate co-treated with bisphenol A] results in increased positive regulation of feeding behavior (PMID 32784060)
- [[Tetrachlorodibenzodioxin co-treated with 2,4,5,2',4',5'-hexachlorobiphenyl co-treated with Diethylhexyl Phthalate co-treated with bisphenol A] results in increased positive regulation of feeding behavior] which results in decreased expression of LEP protein (PMID 32784060)
- Tetrachlorodibenzodioxin results in increased positive regulation of heme biosynthetic process, in Liver (PMID 28213091)
- [Tetrachlorodibenzodioxin results in increased positive regulation of heme biosynthetic process] which results in increased abundance of Hemin, in Liver (PMID 28213091)
- [Tetrachlorodibenzodioxin co-treated with Carbon Tetrachloride] results in increased positive regulation of hepatic stellate cell activation, in Liver (PMID 27693115)
- Tetrachlorodibenzodioxin inhibits the reaction [Plant Extracts affects positive regulation of immunoglobulin production], in Serum (PMID 22491429)
- TIPARP gene mutant form promotes the reaction [Tetrachlorodibenzodioxin results in increased positive regulation of inflammatory response], in Liver (PMID 34129049)
- Tetrachlorodibenzodioxin inhibits the reaction [Plant Extracts affects positive regulation of interleukin-10 production], in Spleen, Cells, Cultured (PMID 22491429)
- Tetrachlorodibenzodioxin inhibits the reaction [Plant Extracts affects positive regulation of interleukin-13 production], in Spleen, Cells, Cultured (PMID 22491429)
- Tetrachlorodibenzodioxin inhibits the reaction [Plant Extracts affects positive regulation of interleukin-17 production], in Spleen, Cells, Cultured (PMID 22491429)
- Tetrachlorodibenzodioxin results in increased positive regulation of interleukin-17 production, in T-Lymphocytes (PMID 29040756)
- Tetrachlorodibenzodioxin inhibits the reaction [Plant Extracts affects positive regulation of interleukin-5 production], in Spleen, Cells, Cultured (PMID 22491429)
- Tetrachlorodibenzodioxin results in increased positive regulation of macrophage chemotaxis, in Liver (PMID 28213091)
- Tetrachlorodibenzodioxin results in increased positive regulation of melanin biosynthetic process, in Skin (PMID 28029781)
- Tetrachlorodibenzodioxin results in increased positive regulation of melanin biosynthetic process, in Melanocytes, Cells, Cultured (PMID 28029781)
- actein inhibits the reaction [Tetrachlorodibenzodioxin results in decreased positive regulation of mitochondrial membrane potential], in Osteoblasts, Cell Line (PMID 28836330)
- Tetrachlorodibenzodioxin results in decreased positive regulation of mitochondrial membrane potential, in Osteoblasts, Cell Line (PMID 28836330)
- Tetrachlorodibenzodioxin results in increased positive regulation of neuron apoptotic process, in Ileum, Myenteric Plexus, Neurons, Cells, Cultured (PMID 36782369)
- LTB4R1 mRNA promotes the reaction [Tetrachlorodibenzodioxin results in increased positive regulation of neutrophil extravasation], in Liver (PMID 28487374)
- Tetrachlorodibenzodioxin results in increased positive regulation of neutrophil extravasation, in Liver (PMID 28487374)
- Tetrachlorodibenzodioxin results in decreased positive regulation of organ growth, in Thymus Gland (PMID 28487374)
- Tetrachlorodibenzodioxin results in increased positive regulation of organ growth, in Liver (PMID 29452137)
- Tetrachlorodibenzodioxin results in decreased positive regulation of osteoblast differentiation, in Osteoblasts, Cell Line (PMID 25795401)
- Tetrachlorodibenzodioxin results in increased positive regulation of osteoblast differentiation, in Femur, Cancellous Bone (PMID 29673856)
- Tetrachlorodibenzodioxin results in increased positive regulation of proline metabolic process, in Liver (PMID 27562557)
- orientin inhibits the reaction [Tetrachlorodibenzodioxin results in increased positive regulation of prostaglandin biosynthetic process], in 3T3-L1 Cells, Adipocytes (PMID 32044341)
- orientin inhibits the reaction [[Tetrachlorodibenzodioxin results in increased positive regulation of prostaglandin biosynthetic process] which results in increased abundance of Dinoprostone], in 3T3-L1 Cells, Adipocytes (PMID 32044341)
- Tetrachlorodibenzodioxin results in increased positive regulation of prostaglandin biosynthetic process, in 3T3-L1 Cells, Adipocytes (PMID 32044341)
- [Tetrachlorodibenzodioxin results in increased positive regulation of prostaglandin biosynthetic process] which results in increased abundance of Dinoprostone, in 3T3-L1 Cells, Adipocytes (PMID 32044341)
- actein inhibits the reaction [Tetrachlorodibenzodioxin results in increased positive regulation of reactive oxygen species biosynthetic process], in Osteoblasts, Cell Line (PMID 28836330)
- Tetrachlorodibenzodioxin results in increased positive regulation of reactive oxygen species biosynthetic process, in Osteoblasts, Cell Line (PMID 28836330)
- Dietary Fats promotes the reaction [Tetrachlorodibenzodioxin results in increased positive regulation of sequestering of triglyceride], in Liver (PMID 27713108)
- Tetrachlorodibenzodioxin promotes the reaction [Dietary Fats results in increased positive regulation of sequestering of triglyceride], in Liver (PMID 27713108)
- Tetrachlorodibenzodioxin results in increased positive regulation of sequestering of triglyceride, in Liver (PMID 27713108)
- Tetrachlorodibenzodioxin affects positive regulation of tyrosine phosphorylation of STAT protein, in Spleen, Th17 Cells, Cells, Cultured (PMID 23639249)
- Tetrachlorodibenzodioxin results in increased production of molecular mediator involved in inflammatory response, in Liver (PMID 24154488)
- AHR protein affects the reaction [Tetrachlorodibenzodioxin results in increased prostaglandin secretion], in Urine (PMID 30790002)
- AHR protein affects the reaction [[Tetrachlorodibenzodioxin results in increased prostaglandin secretion] which results in increased abundance of Dinoprostone], in Urine (PMID 30790002)
- Tetrachlorodibenzodioxin results in increased prostaglandin secretion, in Urine (PMID 30790002)
- [Tetrachlorodibenzodioxin results in increased prostaglandin secretion] which results in increased abundance of Dinoprostone, in Urine (PMID 30790002)
- Tetrachlorodibenzodioxin inhibits the reaction [FGF10 protein results in increased prostatic bud formation], in Prostate, Cells, Cultured (PMID 19805408)
- Tetrachlorodibenzodioxin results in decreased prostatic bud formation, in Embryo, Mammalian, Urogenital System (PMID 24928892)
- Tetrachlorodibenzodioxin results in decreased protein carbamoylation, in Liver (PMID 38013089)
- Tetrachlorodibenzodioxin results in increased protoporphyrinogen IX biosynthetic process, in Liver (PMID 28213091)
- [Tetrachlorodibenzodioxin results in increased protoporphyrinogen IX biosynthetic process] which results in increased abundance of Porphyrins, in Urine (PMID 28213091)
- Tetrachlorodibenzodioxin affects psychomotor behavior (PMID 33956508)
- [Tetrachlorodibenzodioxin co-treated with AHR protein] affects reactive oxygen species biosynthetic process, in Fetus (PMID 26495820)
- AHR gene mutant form inhibits the reaction [Tetrachlorodibenzodioxin results in decreased regulation of bile acid metabolic process], in Liver (PMID 29452137)
- AHR gene mutant form inhibits the reaction [[Tetrachlorodibenzodioxin results in decreased regulation of bile acid metabolic process] which results in decreased abundance of Bile Acids and Salts], in Liver (PMID 29452137)
- Tetrachlorodibenzodioxin results in decreased regulation of bile acid metabolic process, in Liver (PMID 29452137)
- [Tetrachlorodibenzodioxin results in decreased regulation of bile acid metabolic process] which results in decreased abundance of Bile Acids and Salts, in Liver (PMID 29452137)
- Tetrachlorodibenzodioxin promotes the reaction [AGT protein modified form results in increased regulation of blood pressure], in Cardiovascular System (PMID 18670907)
- Tetrachlorodibenzodioxin results in increased regulation of blood pressure, in Cardiovascular System (PMID 20634294)
- BMP4 protein inhibits the reaction [Tetrachlorodibenzodioxin results in decreased regulation of cardiac muscle cell contraction], in Mouse Embryonic Stem Cells, Myocytes, Cardiac (PMID 26572662)
- Tetrachlorodibenzodioxin affects regulation of cardiac muscle cell contraction, in Mouse Embryonic Stem Cells, Myocytes, Cardiac (PMID 24058054)
- Tetrachlorodibenzodioxin results in decreased regulation of cardiac muscle cell contraction, in Mouse Embryonic Stem Cells, Myocytes, Cardiac (PMID 26572662)
- WNT3A protein inhibits the reaction [Tetrachlorodibenzodioxin results in decreased regulation of cardiac muscle cell contraction], in Mouse Embryonic Stem Cells, Myocytes, Cardiac (PMID 26572662)
- WNT5A protein inhibits the reaction [Tetrachlorodibenzodioxin results in decreased regulation of cardiac muscle cell contraction], in Mouse Embryonic Stem Cells, Myocytes, Cardiac (PMID 26572662)
- Tetrachlorodibenzodioxin affects regulation of CD4-positive, CD25-positive, alpha-beta regulatory T cell differentiation, in T-Lymphocytes (PMID 29040756)
- [Tetrachlorodibenzodioxin affects regulation of DNA methylation] which affects regulation of gene expression, in Mouse Embryonic Stem Cells, Myocytes, Cardiac, Cell Line (PMID 33017471)
- Tetrachlorodibenzodioxin results in increased regulation of DNA-templated transcription, in Liver (PMID 25975270, 29873790)
- TIPARP gene mutant form affects the reaction [Tetrachlorodibenzodioxin results in increased regulation of DNA-templated transcription], in Liver (PMID 25975270)
- TIPARP gene mutant form promotes the reaction [Tetrachlorodibenzodioxin results in increased regulation of DNA-templated transcription], in Liver (PMID 29873790)
- Tetrachlorodibenzodioxin results in increased regulation of L-ascorbic acid biosynthetic process, in Liver (PMID 27562557)
- Tetrachlorodibenzodioxin results in decreased regulation of mitochondrial membrane potential, in Myoblasts, Cell Line (PMID 18172213)
- Tetrachlorodibenzodioxin results in decreased regulation of mitochondrial membrane potential, in T-Lymphocytes (PMID 18334599)
- Tetrachlorodibenzodioxin results in decreased regulation of organ growth, in Salivary Glands (PMID 16125745)
- Tetrachlorodibenzodioxin results in increased regulation of pentose-phosphate shunt, in Liver (PMID 26582802)
- Tetrachlorodibenzodioxin promotes the reaction [[Testosterone co-treated with Estradiol] affects regulation of renal system process], in Urinary Tract (PMID 26865671)
- [AHR protein affects the susceptibility to Tetrachlorodibenzodioxin] which affects renal system process, in Kidney (PMID 30790002)
- [Tetrachlorodibenzodioxin co-treated with 2,4,5,2',4',5'-hexachlorobiphenyl co-treated with Diethylhexyl Phthalate co-treated with bisphenol A] inhibits the reaction [Estrogens deficiency results in decreased response to glucose], in Blood (PMID 29175711)
- AHR protein affects the reaction [Tetrachlorodibenzodioxin results in increased response to oxidative stress], in Placenta (PMID 8983165)
- AHR protein affects the reaction [Tetrachlorodibenzodioxin results in increased response to oxidative stress], in Fetus (PMID 8983165)
- [Tetrachlorodibenzodioxin co-treated with AHR protein] results in increased response to oxidative stress, in Cerebellar Cortex, Neurons, Cells, Cultured (PMID 21534955)
- [[Tetrachlorodibenzodioxin results in increased expression of TGFB1 protein] which results in increased activity of SMAD2 protein] which results in increased response to oxidative stress, in Testis (PMID 18467041)
- Tetrachlorodibenzodioxin results in increased response to oxidative stress, in Aorta (PMID 20634294)
- Tetrachlorodibenzodioxin results in increased response to oxidative stress, in Heart (PMID 20634294)
- Tetrachlorodibenzodioxin results in increased response to oxidative stress, in Kidney (PMID 10774821, 20634294)
- Tetrachlorodibenzodioxin results in increased response to oxidative stress, in Liver (PMID 10774821)
- Tetrachlorodibenzodioxin results in increased response to oxidative stress, in Brain (PMID 9538044)
- Tetrachlorodibenzodioxin results in increased response to oxidative stress, in Lung (PMID 10774821)
- Tetrachlorodibenzodioxin results in increased response to oxidative stress, in Mitochondria, Liver (PMID 11781075)
- Tetrachlorodibenzodioxin results in increased response to oxidative stress, in Testis (PMID 18467041)
- Tetrachlorodibenzodioxin results in increased response to oxidative stress, in Placenta (PMID 8983165)
- Tetrachlorodibenzodioxin results in increased response to oxidative stress, in Fetus (PMID 8983165)
- Tetrachlorodibenzodioxin results in decreased response to sucrose (PMID 38838945)
- AHR protein affects the reaction [[Tetrachlorodibenzodioxin affects retinoid metabolic process] which results in decreased abundance of 9-cis-4-oxo-13,14-dihydro-retinoic acid], in Liver (PMID 33607186)
- AHR protein affects the reaction [[Tetrachlorodibenzodioxin affects retinoid metabolic process] which results in decreased abundance of 9-cis-4-oxo-13,14-dihydro-retinoic acid], in Kidney (PMID 33607186)
- AHR protein affects the reaction [[Tetrachlorodibenzodioxin affects retinoid metabolic process] which results in decreased abundance of retinol palmitate], in Liver (PMID 33607186)
- AHR protein affects the reaction [[Tetrachlorodibenzodioxin affects retinoid metabolic process] which results in increased abundance of Tretinoin], in Liver (PMID 33607186)
- AHR protein affects the reaction [[Tetrachlorodibenzodioxin affects retinoid metabolic process] which results in increased abundance of Vitamin A], in Serum (PMID 33607186)
- AHR protein affects the reaction [[Tetrachlorodibenzodioxin affects retinoid metabolic process] which results in increased abundance of Vitamin A], in Kidney (PMID 33607186)
- Tetrachlorodibenzodioxin affects retinoid metabolic process, in Liver (PMID 33607186)
- [Tetrachlorodibenzodioxin affects retinoid metabolic process] which results in decreased abundance of 9-cis-4-oxo-13,14-dihydro-retinoic acid, in Liver (PMID 33607186)
- [Tetrachlorodibenzodioxin affects retinoid metabolic process] which results in decreased abundance of 9-cis-4-oxo-13,14-dihydro-retinoic acid, in Kidney (PMID 33607186)
- [Tetrachlorodibenzodioxin affects retinoid metabolic process] which results in decreased abundance of retinol palmitate, in Liver (PMID 33607186)
- [Tetrachlorodibenzodioxin affects retinoid metabolic process] which results in increased abundance of Tretinoin, in Liver (PMID 33607186)
- [Tetrachlorodibenzodioxin affects retinoid metabolic process] which results in increased abundance of Vitamin A, in Kidney (PMID 33607186)
- [Tetrachlorodibenzodioxin affects retinoid metabolic process] which results in increased abundance of Vitamin A, in Serum (PMID 33607186)
- Tetrachlorodibenzodioxin affects roof of mouth development, in Palate (PMID 32633565)
- Tetrachlorodibenzodioxin affects roof of mouth development, in Mouth (PMID 40024514)
- AHR gene mutant form inhibits the reaction [Tetrachlorodibenzodioxin results in decreased sebaceous gland development], in Ear, Sebaceous Glands (PMID 31225620)
- Tetrachlorodibenzodioxin results in decreased sebaceous gland development, in Ear, External, Sebaceous Glands (PMID 28973660)
- Tetrachlorodibenzodioxin results in decreased sebaceous gland development, in Ear, Sebaceous Glands (PMID 31225620)
- Tetrachlorodibenzodioxin results in decreased secondary palate development, in Embryo, Mammalian, Palate, Palate, Soft (PMID 39401686)
- AHR protein affects the reaction [Tetrachlorodibenzodioxin affects sex determination] (PMID 32335222)
- Tetrachlorodibenzodioxin affects sex determination (PMID 32335222)
- Tetrachlorodibenzodioxin results in decreased small intestinal transit, in Jejunum, Ileum (PMID 36782369)
- [Dietary Fats co-treated with Tetrachlorodibenzodioxin] results in decreased swimming behavior (PMID 38838945)
- Tetrachlorodibenzodioxin results in decreased swimming behavior (PMID 38838945)
- Tetrachlorodibenzodioxin affects T cell activation (PMID 25051576)
- Tetrachlorodibenzodioxin results in decreased T cell activation involved in immune response, in Lung, Lymph Nodes (PMID 24194396)
- Tetrachlorodibenzodioxin affects T cell differentiation (PMID 25051576)
- [Tetrachlorodibenzodioxin co-treated with AHR protein] affects T cell differentiation, in Hematopoietic Stem Cells (PMID 26495820)
- Tetrachlorodibenzodioxin results in decreased T cell differentiation, in Fetus, Liver (PMID 24709672)
- Tetrachlorodibenzodioxin affects T cell differentiation in thymus, in Thymus Gland (PMID 30499018)
- Tetrachlorodibenzodioxin affects T cell differentiation in thymus, in Thymus Gland, Thymocytes (PMID 16545771)
- AHRR protein affects the reaction [Tetrachlorodibenzodioxin results in increased triglyceride biosynthetic process], in Liver (PMID 26862745)
- [bisphenol A co-treated with Diethylhexyl Phthalate co-treated with Tetrachlorodibenzodioxin co-treated with 2,4,5,2',4',5'-hexachlorobiphenyl] results in decreased triglyceride biosynthetic process, in Plasma (PMID 30722647)
- [Dietary Fats affects the susceptibility to Tetrachlorodibenzodioxin] which results in increased triglyceride biosynthetic process, in Liver (PMID 28774668)
- [Dietary Fats co-treated with Dietary Sucrose] inhibits the reaction [[bisphenol A co-treated with Diethylhexyl Phthalate co-treated with Tetrachlorodibenzodioxin co-treated with 2,4,5,2',4',5'-hexachlorobiphenyl] results in decreased triglyceride biosynthetic process], in Plasma (PMID 30722647)
- [Dietary Sucrose co-treated with Dietary Fats co-treated with bisphenol A co-treated with Diethylhexyl Phthalate co-treated with Tetrachlorodibenzodioxin co-treated with 2,4,5,2',4',5'-hexachlorobiphenyl] results in increased triglyceride biosynthetic process, in Liver (PMID 30722647)
- [Tetrachlorodibenzodioxin co-treated with 2,4,5,2',4',5'-hexachlorobiphenyl co-treated with Diethylhexyl Phthalate co-treated with bisphenol A] results in increased triglyceride biosynthetic process, in Liver (PMID 28433925)
- [Tetrachlorodibenzodioxin co-treated with bisphenol A co-treated with 2,4,5,2',4',5'-hexachlorobiphenyl co-treated with Diethylhexyl Phthalate co-treated with Dietary Fats] results in increased triglyceride biosynthetic process, in Liver (PMID 23756648)
- Tetrachlorodibenzodioxin results in increased triglyceride biosynthetic process, in Liver (PMID 26862745, 28238261)
- Fatty Acids, Omega-3 inhibits the reaction [Tetrachlorodibenzodioxin promotes the reaction [Arachidonic Acid results in increased vasoconstriction]], in Aorta (PMID 27492226)
- Proadifen inhibits the reaction [Tetrachlorodibenzodioxin promotes the reaction [Arachidonic Acid results in increased vasoconstriction]], in Aorta (PMID 27492226)
- SQ 29548 inhibits the reaction [Tetrachlorodibenzodioxin promotes the reaction [Arachidonic Acid results in increased vasoconstriction]], in Aorta (PMID 27492226)
- Tetrachlorodibenzodioxin promotes the reaction [Arachidonic Acid results in increased vasoconstriction], in Aorta (PMID 27492226)
- Tetrachlorodibenzodioxin inhibits the reaction [Acetylcholine results in increased vasodilation], in Aorta (PMID 20634294)
